EC 1.3.7.14: 3,8-divinyl chlorophyllide a reductase

Reaction catalysed:
- bacteriochlorophyllide g + 2 oxidized [2Fe-2S]-[ferredoxin] + ADP + phosphate = 3,8-divinyl chlorophyllide a + 2 reduced [2Fe-2S]-[ferredoxin] + ATP + H2O + H(+)
Comments:
- The enzyme, found only in bacteriochlorophyll b-producing bacteria, catalyzes the introduction of a C-8 ethylidene group.
- The enzyme contains a [4Fe-4S] cluster, and structurally resembles the Fe protein/MoFe protein complex of nitrogenase.
- It is very similar to EC 1.3.7.15 and is composed of three subunits.
- Two of them form the catalytic component, while the third one functions as an ATP-dependent reductase component that catalyzes the electron transfer from ferredoxin to the catalytic component.
Class: Oxidoreductases (EC 1.-.-.-) > Acting on the CH-CH group of donors (EC 1.3.-.-) > With an iron-sulfur protein as acceptor (EC 1.3.7.-)
Rhea reactions: bacteriochlorophyllide g + 2 oxidized [2Fe-2S]-[ferredoxin] + ADP + phosphate = 3,8-divinyl chlorophyllide a + 2 reduced [2Fe-2S]-[ferredoxin] + ATP + H2O + H(+) (RHEA:48920)
